A KEGG ortholog group

Functional classification:
KEGG Orthology (KO) > Brite Hierarchies > Protein families: metabolism > Glycosyltransferases
Glycosyltransferases > Unclassified > Sulfotransferases

Name of this ortholog: galactose-3-O-sulfotransferase 3
KEGG ortholog K09676
Symbol: GAL3ST3
EC: 2.8.2.-

Genes in model organisms:
Homo sapiens (human): GAL3ST3
Mus musculus (house mouse): Gal3st3
Rattus norvegicus (rat): Gal3st3
Danio rerio (zebrafish): gal3st3

Cross-references:
GO: 0050698

References:
El-Fasakhany FM et al. A novel human Gal-3-O-sulfotransferase: molecular cloning, characterization, and its implications in biosynthesis of (SO(4)-3)Galbeta1-4(Fucalpha1-3)GlcNAc. J Biol Chem 276:26988-94 (2001) PMID:11356829
